Genetic and metabolic engineering of the base strains 1‐IspS and KJ05
Engineering Cyanobacteria for High‐Yield Photosynthetic Isoprene Production With Long‐Term Phenotypic Stability. Kim N. Janssen, et al. Plant Biotechnol J. 2026 Mar;24(3). PMC12946463, F1

Genetic and metabolic engineering of the base strains 1‐IspS and KJ05. Central carbon metabolism, the MEP pathway and potentially competing biosynthesis pathways for PHB and lactic acid are shown. Genes encoding enzymes that are overexpressed in the base strains 1‐IspS and KJ05 are indicated with a box. Further engineering is indicated with an X for gene knockouts and OX for overexpression of the respective gene. The MEP pathway is marked with a green background. CBB cycle, Calvin‐Benson‐Bassham cycle; DMAPP, dimethylallyl diphosphate; DXP, 1‐deoxy‐D‐xylulose‐5‐phosphate; Dxr, DXP reductoisomerase; Dxs, DXP synthase; Fdred/ox, ferredoxin reduced/oxidised; GAP, glyceraldehyde 3‐phosphate; Idi, IPP isomerase; IPP, isopentenyl diphosphate; IspD, MEP cytidylyltransferase, IspE, CDP‐ME kinase; IspF, ME‐CDP synthase; IspG, HMBDP synthase; IspH, HMBDP reductase; IspS, isoprene synthase; NADP(H), nicotinamide adenine dinucleotide phosphate; Pyr, pyruvate
